Relations of Homo sapiens N4BP2 in Comparative Toxicogenomics Database, through Pathway Commons

N4BP2 is affected by 2-palmitoylglycerol [PMID 37199045]; 4,4'-sulfonyldiphenol [PMID 31601247]; Aflatoxin B2 alpha [PMID 30157460]; Copper [PMID 20971185]; FR900359 [PMID 37730182]; Lactic Acid [PMID 30851411]; N(alpha)-methyl-L-tryptophan [PMID 31054353]; Resveratrol [PMID 23557933]; aflatoxin B1 [PMID 20106945, 27153756]; aflatoxin M1 [PMID 30928695]; all-trans-retinoic acid [PMID 33167477]; aristolochic acid A [PMID 33212167]; benzo[a]pyrene [PMID 20106945, 22228805, 27901495, 32234424]; cadmium atom [PMID 35301059]; crocidolite asbestos [PMID 29523930]; cyclosporin A [PMID 20106945, 21632981, 25562108, 27989131]; doxorubicin [PMID 29803840]; ethyl methanesulfonate [PMID 23649840]; formaldehyde [PMID 23649840]; fulvestrant [PMID 31601247]; methyl methanesulfonate [PMID 23649840]; methylarsonous acid [PMID 24625837]; microcystin-LR [PMID 27796937]; myristicin [PMID 24792648]; paracetamol [PMID 21420995, 33387578].
N4BP2 is affected by perfluorooctane-1-sulfonic acid [PMID 27153767]; sodium arsenite [PMID 34032870]; sunitinib [PMID 31533062]; trichostatin A [PMID 28542535]; tunicamycin [PMID 22378314]; urethane [PMID 28818685]; valproic acid [PMID 23179753, 25979313, 27188386, 28001369].